Reaction: N-Acetyl-D-glucosamine + UDP-D-galactose <-> UDP + N-Acetyllactosamine (SABIO-RK)
KEGG Reaction: R01205
MetaNetX Reaction: MNXR147186

Bos taurus: N-acetyllactosamine synthase (EC 2.4.1.90), B4GALT1 (P08037). Source: A kinetic comparison of partially purified rat liver Golgi and rat serum galactosyltransferases (PMID 6426461).
  - N-Acetyl-D-glucosamine + UDP-D-galactose => N-Acetyllactosamine + UDP; tissue milk; activated by Mn2+; rate law Michaelis-Menten; pH 7.5, 37 °C; concentration(UDP-D-galactose) 0 to 0.001 M, Km(UDP-D-galactose) 4.3e-05 M, concentration(Mn2+) 0.01 M, concentration(N-Acetyl-D-glucosamine) 0.02 M
  - UDP-D-galactose + N-Acetyl-D-glucosamine => N-Acetyllactosamine + UDP; tissue milk; activated by Mn2+; rate law Michaelis-Menten; pH 7.5, 37 °C; concentration(Mn2+) 0.01 M, concentration(UDP-D-galactose) 0.001 M, Km(N-Acetyl-D-glucosamine) 0.0005 M, concentration(N-Acetyl-D-glucosamine) 0 to 0.02 M
Rattus norvegicus: N-acetyllactosamine synthase (EC 2.4.1.90), B4galt1 (P80225). Source: A kinetic comparison of partially purified rat liver Golgi and rat serum galactosyltransferases (PMID 6426461).
  - UDP-D-galactose + N-Acetyl-D-glucosamine => UDP + N-Acetyllactosamine; tissue liver; activated by Mn2+; rate law Michaelis-Menten; pH 7.5, 37 °C; concentration(Mn2+) 0.01 M, Vmax 2.8e-06 katal g^-1, concentration(N-Acetyl-D-glucosamine) 0.02 M, Km(UDP-D-galactose) 6.5e-05 M, concentration(UDP-D-galactose) 0 to 0.001 M
  - UDP-D-galactose + N-Acetyl-D-glucosamine => N-Acetyllactosamine + UDP; tissue serum; activated by Mn2+; rate law Michaelis-Menten; pH 7.5, 37 °C; concentration(UDP-D-galactose) 0 to 0.001 M, concentration(N-Acetyl-D-glucosamine) 0.02 M, Km(UDP-D-galactose) 5.2e-05 M, concentration(Mn2+) 0.01 M, Vmax 6.717e-07 katal g^-1
  - UDP-D-galactose + N-Acetyl-D-glucosamine => UDP + N-Acetyllactosamine; tissue liver; activated by Mn2+; rate law Michaelis-Menten; pH 7.5, 37 °C; concentration(Mn2+) 0.01 M, concentration(UDP-D-galactose) 0.001 M, concentration(N-Acetyl-D-glucosamine) 0 to 0.02 M, Vmax 2.8e-06 katal g^-1, Km(N-Acetyl-D-glucosamine) 0.00033 M
  - N-Acetyl-D-glucosamine + UDP-D-galactose => N-Acetyllactosamine + UDP; tissue serum; activated by Mn2+; rate law Michaelis-Menten; pH 7.5, 37 °C; Km(N-Acetyl-D-glucosamine) 0.00149 M, concentration(Mn2+) 0.01 M, concentration(UDP-D-galactose) 0.001 M, concentration(N-Acetyl-D-glucosamine) 0 to 0.02 M, Vmax 6.717e-07 katal g^-1